Atp6v1a (MGI:MGI:1201780)
GO-CAM causal activity model. Organism: Mus musculus.

Other statements:
- Atp6v1a (located in mitochondrion (part of brain)) [PMID 14651853]
- Atp6v1a (located in mitochondrion (part of heart)) [PMID 14651853]
- Atp6v1a (located in mitochondrion (part of liver)) [PMID 14651853]
- Atp6v1a (located in mitochondrion (part of metanephros)) [PMID 14651853]